dTDP-4-amino-4,6-dideoxy-D-glucose transaminase
EC 2.6.1.33
Class: Transferases > Transferring nitrogenous groups > Transaminases
Systematic name: dTDP-4-amino-4,6-dideoxy-alpha-D-glucose:2-oxoglutarate aminotransferase
Also called: thymidine diphospho-4-amino-4,6-dideoxyglucose aminotransferase; thymidine diphospho-4-amino-6-deoxyglucose aminotransferase; thymidine diphospho-4-keto-6-deoxy-D-glucose transaminase; thymidine diphospho-4-keto-6-deoxy-D-glucose-glutamic transaminase; TDP-4-keto-6-deoxy-D-glucose transaminase; VioA; dTDP-4-amino-4,6-dideoxy-D-glucose:2-oxoglutarate aminotransferase

## Reaction
  dTDP-4-amino-4,6-dideoxy-alpha-D-glucose + 2-oxoglutarate = dTDP-4-dehydro-6-deoxy-alpha-D-glucose + L-glutamate

## Reactions in KEGG
  dTDP-4-acetamido-4,6-dideoxy-D-glucose + 2-Oxoglutarate + CoA <=> dTDP-4-oxo-6-deoxy-D-glucose + L-Glutamate + Acetyl-CoA (R02772)
  dTDP-4-amino-4,6-dideoxy-D-glucose + 2-Oxoglutarate <=> dTDP-4-oxo-6-deoxy-D-glucose + L-Glutamate (R02773)

## Substrates
  dTDP-4-amino-4,6-dideoxy-alpha-D-glucose; 2-oxoglutarate

## Products
  dTDP-4-dehydro-6-deoxy-alpha-D-glucose; L-glutamate

## Pathways
  Polyketide sugar unit biosynthesis (map00523)
  Acarbose and validamycin biosynthesis (map00525)
  O-Antigen nucleotide sugar biosynthesis (map00541)
  Metabolic pathways (map01100)
  Biosynthesis of secondary metabolites (map01110)

## Comment
  A pyridoxal-phosphate protein.

## Orthologs
  dTDP-4-amino-4,6-dideoxy-D-glucose transaminase (acbV, K20428)
  dTDP-4-amino-4,6-dideoxy-D-glucose transaminase (vioA, K20429)
  dTDP-4-amino-4,6-dideoxy-D-glucose transaminase (desI, eryCIV, K13308)
  dTDP-4-amino-4,6-dideoxy-D-glucose/dTDP-4-amino-2,4-dideoxy-beta-L-xylose transaminase (calS13, atmS13, K21328)

## History
  EC 2.6.1.33 created 1972

## References
  Matsuhashi M and Strominger JL. Thymidine diphosphate 4-acetamido-2,6-dideoxyhexoses. 3. Purification and properties of thymidine diphosphate 4-keto-6-deoxy-D-glucose transaminase from Escherichia coli strain B. J Biol Chem 241:4738-44 (1966) PMID:5332731
  Wang Y et al. Biochemical characterization of dTDP-D-Qui4N and dTDP-D-Qui4NAc biosynthetic pathways in Shigella dysenteriae type 7 and Escherichia coli O7. J Bacteriol 189:8626-35 (2007) PMID:17905981
